Pathway figure: Cooperation of unphosphorylated and phosphorylated ISGF3 and GAF components and IRF1 in the regulation of basal and IFN-induced transcription
Paper: A Positive Feedback Amplifier Circuit That Regulates Interferon (IFN)-Stimulated Gene Expression and Controls Type I and Type II IFN Responses. Agata Michalska, et al. Front Immunol. 2018;9:1135. PMC5985295, Figure 5
Text mining of the figure suggests these Homo sapiens genes: IFNGR2, IFNAR1, IFNGR1, AK2, JAK2, IRF9, IRF1

Caption: Cooperation of unphosphorylated and phosphorylated ISGF3 and GAF components and IRF1 in the regulation of basal and IFN-induced transcription. In unstimulated cells, most of the known ISGs are expressed at low but detectable levels. Among these genes, there are examples of components (STATs and IRFs) of transcription factors, which in the absence of stimulation can combine in unphosphorylated complexes (U-ISGF3, U-STAT1, U-STAT2/IRF9, and IRF1) and drive the constitutive expression of ISGs. After cell stimulation with IFN type I or II, receptors dimerize and enable receptor-bound kinases (JAK1 and TYK2 for IFN-I or JAK1 and JAK2 for IFN-II) transphosphorylation and STAT protein recruitment. Next step is phosphorylation of STATs, which can now dimerize and with or without a partner (IRF9) create complexes—ISGF3, ST2/IRF9, and GAF, then translocate to the nucleus and start a high and robust but transient expression (yellow dotted graph) of GAS and/or ISRE-containing ISGs. This leads to, inter alia, rapid accumulation of newly synthesized STAT1, STAT2, IRF9, and IRF1 proteins in the cytoplasm, which can create new transcription factors in unphosphorylated form (U-ISGF3, U-STAT1, and U-STAT2/IRF9), and while level of phospho-proteins is dropping (dotted line) support or take over the role of phosphorylated complexes in sustaining the expression of ISGs. Important role in the circuit plays IRF1, which can occupy ISRE-containing genes and co-binds with other factors to modulate IFN-induced response, as well as basal ISG expression. As shown in the graph, responses to both types of IFN rely on common elements and events of the JAK–STAT signaling pathway and result in partially shared outcome. Thus, IFN-I and IFN-II induce a common as well as a unique set of genes. These facts clearly point to functional and biological overlap between IFN-I and IFN-II action and additionally to existence of mechanisms allowing cells to manage and adjust both responses. Abbreviations: IFN, interferon; STAT, signal transducer and activator of transcription; IRF, interferon regulatory factor; JAK, Janus kinase; TYK, tyrosine kinase; ISGF3, interferon-stimulated gene factor 3; GAF, γ-activated factor; ISRE, interferon-stimulated response element; GAS, γ-activated sequence; ISG, interferon-stimulated gene; P, phosphate; U, unphosphorylated form.
